Relations of Homo sapiens SRP14 in Comparative Toxicogenomics Database, through Pathway Commons
This database curates links between chemicals and genes. Its gene-to-gene pairs are inferred by rule, often only because both genes are linked to the same chemical, so the cited papers may not show a direct effect.

SRP14 has its state changed by AQP7 [PMID 11972053, 32406909]; AQP9 [PMID 11972053, 19341753, 32406909]; AS3MT [PMID 28537708, 32406909]; CTSL [PMID 23968587, 32406909]; GSTO1 [PMID 16930657, 32406909]; OGA; PNP [PMID 12928150, 19248796, 32406909]; SLCO1B1 [PMID 16479312, 32406909].
SRP14 is affected by 2-amino-14,16-dimethyloctadecan-3-ol [PMID 32044396]; CGP 52608 [PMID 28238834]; N(alpha)-methyl-L-tryptophan [PMID 31054353]; arsenite(3-) [PMID 23974009, 32406909]; artenimol; atrazine [PMID 22378314]; benzo[a]pyrene [PMID 27901495]; bisphenol A [PMID 30903817, 31629898, 34186270]; carmustine [PMID 15980968]; chloropicrin [PMID 26352163]; dicrotophos [PMID 28302478]; diuron [PMID 35967413]; enzyme inhibitor [PMID 23301498]; ivermectin [PMID 32959892]; methylparaben [PMID 31745603]; ozone [PMID 35430440]; phenol red [PMID 31629898]; ribonucleotide; sunitinib [PMID 31533062]; temozolomide [PMID 31758290].
SRP14 is in a complex with G3BP1; RORA.